Reaction: Coenzyme A + 3-Oxohexanoyl-CoA <-> Acetyl-CoA + 3-Ketobutanoyl-CoA (SABIO-RK)

Candida tropicalis: acetyl-CoA C-acyltransferase (EC 2.3.1.16), P33290. Source: Peroxisomal acetoacetyl-CoA thiolase and 3-ketoacyl-CoA thiolase from an n-alkane-utilizing yeast, Candida tropicalis: purification and characterization (PMID 2575092).
  3-Oxohexanoyl-CoA + Coenzyme A => Acetyl-CoA + 3-Ketobutanoyl-CoA; pH 8.3, 30 °C; concentration(3-Oxohexanoyl-CoA) 2.5e-06 to 6e-05 M, Vmax 0.0008333 mol s^-1 g^-1, concentration(Coenzyme A) 0.0001 M, Km(3-Oxohexanoyl-CoA) 2.8e-05 M